Fur regulon
Vibrio cholerae O1 biovar eltor str. N16961, RegPrecise 3

Biological process: Iron homeostasis
Effector: Iron ion, (Fe2+)
Regulator family: FUR
Regulator locus tag: VC2106
Regulog: Fur - Vibrionales
Regulator type: Transcription factor
Regulation mode: repressor (activator)
Size: 63 genes in 32 operons
Method: comparative genomics reconstruction; positions are relative to the first gene's start codon

Regulated operons:
- hutW-huvX-hutZ. Site: TAATAATAGCAATTATCAATT at -107 (score 5.3). Genes: hutW (VCA0909): Radical SAM family protein HutW, similar to coproporphyrinogen III oxidase, oxygen-independent, associated with heme uptake; huvX (VCA0908): Putative heme iron utilization protein; hutZ (VCA0907): Pyridoxamine 5'-phosphate oxidase-related putative heme iron utilization protein # hutZ.
- COG3315. Sites: TGTTGAGATAAATTCTCAACA at -23 (score 4.4); ATTTGAGATTCATTATCATCT at 10 (score 4.9). Genes: COG3315 (VC0091): O-Methyltransferase involved in polyketide biosynthesis.
- vibF. Sites: AATTGATAATGATTATTATTA at -93 (score 5.9); TGATAATGATTATTATTAACT at -90 (score 4.4). Genes: vibF (VC2209): nonribosomal peptide synthetase VibF.
- sodA. Site: TAATGATATTAATTATCATTA at -37 (score 6). Genes: sodA (VC2694): Manganese superoxide dismutase (EC 1.15.1.1).
- PF10952. Site: ACATGATAATAATTATCAATT at -53 (score 5.8). Genes: PF10952 (VC1009): Protein of unknown function (DUF2753).
- irgA. Site: AATTAAGAATAATTATCATTT at -34 (score 6). Genes: irgA (VC0475): TonB-dependent receptor; Enterobactin receptor IrgA.
- vibH. Sites: AAATAAAAATGTTTTTCATTG at -214 (score 4.8); TTGTAATATTGATTCTCATTT at -196 (score 4.9). Genes: vibH (VC0775): Amide synthase component of siderophore synthetase # Vibriobactin-specific, VibH.
- VCA0576. Site: AAATGATAGCAATTATCATTA at -60 (score 5.7). Genes: VCA0576: TonB-dependent heme and hemoglobin receptor HutA; TonB-dependent hemin , ferrichrome receptor.
- VC0771. Site: AAATGATAATTGTTATTATTT at -167 (score 6.1). Genes: VC0771: Isochorismatase (EC 3.3.2.1) of siderophore biosynthesis # Vibriobactin-specific, VibB.
- viuB. Site: TAATGATATACATTCTCATTT at -140 (score 5.5). Genes: viuB (VC2210): Vibriobactin utilization protein ViuB.
- VC0773-VC0772. Sites: AAATGGAAATTGCTTGCATTT at -114 (score 4.7); TAATAAAAACTATTCTCATTT at -91 (score 5.7). Genes: VC0773: Isochorismate synthase (EC 5.4.4.2) of siderophore biosynthesis # Vibriobactin-specific; VC0772: 2,3-dihydroxybenzoate-AMP ligase (EC 2.7.7.58) # Vibriobactin-specific, VibE.
- feoA-feoB-feoC. Site: TAATAGTAATATTTCTTATTA at -46 (score 5.1). Genes: feoA (VC2078): Ferrous iron transport protein A; feoB (VC2077): Ferrous iron transport protein B; feoC (VC2076): Ferrous iron transport protein C.
- fhuA-fhuC-fhuD-fhuB. Sites: AATTGAGAAAGATTCGCAATT at -54 (score 5.2); TAATTAAGATAATTATCACTA at -24 (score 4.5). Genes: fhuA (VC0200): TonB-dependent outer membrane receptor for iron siderophores; fhuC (VC0201): Ferrichrome transport ATP-binding protein FhuC; fhuD (VC0202): Ferrichrome-binding periplasmic protein precursor (TC 3.A.1.14.3); fhuB (VC0203): Ferrichrome transport system permease protein FhuB.
- irpA. Site: AAATGATAATAATTTGCAATT at -2 (score 5.8). Genes: irpA (VC1264): Iron-regulated protein A precursor.
- ppaC. Site: AGTTGAGAACTATTCGCAATT at -143 (score 5.1). Genes: ppaC (VC1687): Manganese-dependent inorganic pyrophosphatase (EC 3.6.1.1).
- VC0877-VC0876. Site: AATTAATAATTATTCTCAAGG at 20 (score 4.9). Genes: VC0877: hypothetical protein; VC0876: conserved hypothetical protein.
- vctP-vctD-vctB-vctC. Site: TAATGAGAATAAGTATCAAAA at 28 (score 4.9). Genes: vctP (VCA0227): iron(III) ABC transporter, periplasmic iron-compound-binding protein; vctD (VCA0228): Iron(III) ABC transporter, permease protein; vctB (VCA0229): Iron(III) ABC transporter, permease protein; vctC (VCA0230): Iron(III) ABC transporter, ATP-binding protein.
- ptrB-hutR-VCA0065-VCA0066-VCA0067. Site: AAATGATAATTGATCTTATTT at -76 (score 5.7). Genes: ptrB (VCA0063): Protease II (EC 3.4.21.83); hutR (VCA0064): TonB-dependent heme receptor HutR; VCA0065: Hypothetical with regulatory P domain of a subtilisin-like proprotein convertase; VCA0066: Hypothetical protein in cluster with HutR, VCA0066 homolog; VCA0067: Hypothetical protein in cluster with HutR, VCA0067 homolog.
- VCA0575. Site: TAATGATAATTGCTATCATTT at -178 (score 5.7). Genes: VCA0575: Transcriptional regulator, LysR family.
- VC1572-fumC. Site: ATGTGATAATAATTATCATTT at -40 (score 5.6). Genes: VC1572: hypothetical protein; fumC (VC1573): Fumarate hydratase class II (EC 4.2.1.2).
- VC0074. Site: GTCTGAGAATAATTCGTATTT at -29 (score 4.5). Genes: VC0074: conserved hypothetical protein.
- tonB-hmu-exbB-hmu-exbD-hmu-hmuT-hmuU-hmuV. Site: AATTGATAATTGCTATTATTA at -170 (score 5.3). Genes: tonB-hmu (VCA0910): Periplasmic protein TonB involved in hemin uptake; exbB-hmu (VCA0911): TonB system transport protein ExbB involved in hemin uptake; exbD-hmu (VCA0912): TonB system transport protein ExbD involved in hemin uptake; hmuT (VCA0913): Hemin ABC transporter, periplasmic hemin-binding protein; hmuU (VCA0914): Hemin ABC transporter, permease component; hmuV (VCA0915): Hemin ABC transporter, ATP-binding subunit.
- PF11932-exbB1-exbB2-tonB-VC1543. Site: TAATGAGAGCGTTTCTCAATA at -58 (score 4.8). Genes: PF11932 (VC1548): hypothetical protein; exbB1 (VC1547): Biopolymer transport protein ExbB-related protein; exbB2 (VC1546): TonB system transport protein ExbB2; tonB (VC1544): Periplasmic protein TonB; VC1543: TPR domain protein, putative component of TonB system.
- viuP-viuD-viuG. Sites: AAATGAGAATCAATATTACAA at -2 (score 4.9); CAATGAAAAACATTTTTATTT at 16 (score 4.8). Genes: viuP (VC0776): Ferric vibriobactin, enterobactin transport system, substrate-binding protein ViuP (TC 3.A.1.14.6); viuD (VC0777): Ferric vibriobactin, enterobactin transport system, permease protein ViuD (TC 3.A.1.14.6); viuG (VC0778): Ferric vibriobactin, enterobactin transport system, permease protein ViuG (TC 3.A.1.14.6).
- fbpA-fbpB-fbpC. Site: GATTGATAAAGGTTATCATTA at 4 (score 5.2). Genes: fbpA (VC0608): Ferric iron ABC transporter, iron-binding protein; fbpB (VC0609): Ferric iron ABC transporter, permease protein; fbpC (VC0610): Ferric iron ABC transporter, ATP-binding protein.
- VC0774. Sites: AAATGAGAATAGTTTTTATTA at -97 (score 5.7); AAATGCAAGCAATTTCCATTT at -74 (score 4.7). Genes: VC0774: 2,3-dihydro-2,3-dihydroxybenzoate dehydrogenase (EC 1.3.1.28) # Vibriobactin-specific, VibA.
- torS. Site: TAACGATAATTATTCTTAATA at -41 (score 5.4). Genes: torS (VCA0068): Methyl-accepting chemotaxis protein.
- irgB. Site: AAATGATAATTATTCTTAATT at -131 (score 6). Genes: irgB (VC0474): Iron-regulated virulence regulatory protein irgB.
- bfd-bfr. Site: AAATAAGAGTGATTCTCTTTT at -54 (score 4.9). Genes: bfd (VC0364): Bacterioferritin-associated ferredoxin; bfr (VC0365): Bacterioferritin.
- PF11449. Sites: AATTGCGAATAGTTCTCAACT at -24 (score 5.1); TGTCGATAATAATTCTCATTC at 1 (score 4.9). Genes: PF11449 (VC1688): Predicted manganese transporter, 11 TMS.
- viuA. Site: AAATGAGAATGCTTTACATTT at -290 (score 5). Genes: viuA (VC2211): Ferric aerobactin receptor, TonB-dependent.
- VCA1041. Site: TTTTGAGAATAAATATCAATT at -61 (score 5.2). Genes: VCA1041: Phosphomannomutase.
